MNXR131621: nucleoside deoxyribosyltransferase

Reaction: adenine (MNXM168) + 2'-deoxycytidine (MNXM704) = 2'-deoxyadenosine (MNXM625) + cytosine (MNXM761)
Mass and charge balanced.
Compounds:
- adenine (MNXM168; chebi:16708), C5H5N5, charge 0, SMILES NC1=C2N=CNC2=NC=N1
- 2'-deoxycytidine (MNXM704; chebi:15698), C9H13N3O4, charge 0, SMILES NC1=NC(=O)N([C@H]2C[C@H](O)[C@@H](CO)O2)C=C1
- 2'-deoxyadenosine (MNXM625; chebi:17256), C10H13N5O3, charge 0, SMILES NC1=NC=NC2=C1N=CN2[C@H]1C[C@H](O)[C@@H](CO)O1
- cytosine (MNXM761; chebi:16040), C4H5N3O, charge 0, SMILES NC1=NC(=O)NC=C1
EC numbers: 2.4.2.6 (nucleoside deoxyribosyltransferase)

The same reaction in each source database:
- SABIO-RK 12945: Adenine + 2'-Deoxycytidine = Cytosine + Deoxyadenosine
